Detoxification reactions

Organism: Bacillus subtilis 168
Source: SubtiWiki functional category

Genes and their functions:
- aexA (BSU_05160): export of toxic/ growth-inhibiting amino acids
   product: amino acid exporter A
   reaction: export of asparagine [PMID 38193659]; export of L-alanine [PMID 38470260]; export of ß-alanine [PMID 38470260]; export of serine [PMID 38470260]; export of glycine [PMID 38470260]
   localization: cell membrane (according to UniProt)
- azlC (BSU_26710): export of amino acids
   product: component of amino acid exporter (with azlD)
   reaction: export of some branched-chain amino acids, histidine, and asparagine as well as 2,3-diaminopropionic acid (in complex with azlD) [PMID 38470260, 36377869, 38193659]
   localization: cell membrane (according to Swiss-Prot)
- azlD (BSU_26700): export of amino acids
   product: component of amino acid exporter (with azlC)
   reaction: export of some branched-chain amino acids, histidine, and asparagine as well as 2,3-diaminopropionic acid (in complex with azlD) [PMID 38470260, 36377869, 38193659]
   localization: cell membrane (according to Swiss-Prot)
- catD (BSU_08230): detoxification of catechol
   localization: cell membrane (according to Swiss-Prot)
- catE (BSU_08240): detoxification of catechol
   product: catechol 2,3-dioxygenase
   reaction: catechol + O2 => (2Z,4E)-2-hydroxy-6-oxohexa-2,4-dienoate + H+ (according to UniProt)
- cpgA (BSU_15780): ribosome assembly, coordination of peptidoglycan deposition in the cell wall, metabolite proofreading
   product: GTPase
   reaction: dephosphorylation of 4-phosphoerythronate thus preventing inhibition of gndA [PMID 30948730]
   modification: in vitro phosphorylated on Thr-166 by prkC, dephosphorylated by prpC [PMID 22544754, 19246764]
- pncB (BSU_31750): NAD salvage and biosynthesis
   product: nicotinamide phosphoribosyltransferase
   EC: 2.4.2.11
   reaction: 5-phospho-α-D-ribose 1-diphosphate + ATP + H2O + nicotinamide => nicotinamide mononucleotide + ADP + diphosphate + phosphate paper; 5-phospho-α-D-ribose 1-diphosphate + ATP + H2O + nicotinate => ADP + diphosphate + nicotinate β-D-ribonucleotide + phosphate (according to UniProt)
   essential: yes
- pxpA (BSU_04050): detoxification of 5-oxoproline
   product: subunit of 5-oxoprolinase
   reaction: 5-oxoproline + ATP => glutamate + ADP + Pi [PMID 28830929]
   kinetics: Km (5-oxoproline): 39 M [PMID 28830929]
- pxpB (BSU_04080): detoxification of 5-oxoproline, control of the phosphorelay, initiation of sporulation
   product: subunit of 5-oxoprolinase, inhibitor of kinA
   reaction: 5-oxoproline + ATP => glutamate + ADP + Pi [PMID 28830929]
   effectors: binding of pxpC prevents pxpB from binding to kinA [PMID 9334321]
   kinetics: Km (5-oxoproline): 39 M [PMID 28830929]
- pxpC (BSU_04090): detoxification of 5-oxoproline, control of the phosphorelay, initiation of sporulation
   product: subunit of 5-oxoprolinase, antagonist of KipI
   reaction: 5-oxoproline + ATP => glutamate + ADP + Pi [PMID 28830929]
   kinetics: Km (5-oxoproline): 39 M [PMID 28830929]
- snaB (BSU_39510): utilization and detoxification of S-(2-succino)cysteine
   product: S-(2-succino)-L-cysteine N-acetyltransferase
   reaction: acetylation of S-(2-succino)-L-cysteine [PMID 29626092]
- sndB (BSU_39470): utilization and detoxification of S-(2-succino)cysteine
   product: N-acetylcysteine deacetylase
   reaction: N-acetylcysteine + oxaloacetate => cysteine + acetate [PMID 41260340, 29626092]
   cofactors: Co2+ [PMID 41260340], Mn2+ [PMID 41260340]
   kinetics: KM for N-acetylcysteine: 494 ± 67.4 µM [PMID 41260340]; VMax: 112 ± 6.7 µmol min-1 mg-1 [PMID 41260340]
- yabJ (BSU_00480): deamination of reactive intermediates generated in isoleucine biosynthesis
   product: 2-iminobutanoate/2-iminopropanoate deaminase
   reaction: release of ammonia from reactive enamine/imine intermediates of the pyridoxal 5'-phosphate-dependent threonine dehydratase (ilvA) [PMID 22094463]; 2-iminobutanoate + H2O = 2-oxobutanoate + NH3 [PMID 22094463]; 2-iminopropanoate + H2O = pyruvate + NH3 [PMID 22094463]
   localization: cytoplasm (according to UniProt)
- ybbK (BSU_01720): detoxification of thiouracil
   product: thiouracil desulfurase
   reaction: 4-thiouracil => uracil + H2S [PMID 40139192]
- yflK (BSU_07650): unknown
- yisK (BSU_10750): detoxification of enol-oxaloacetate, control of cell division,
   product: oxaloacetate enol-keto tautomerase, modulator of mbl activity
   EC: 5.3.2.2
   reaction: enol-oxaloacetate => oxaloacetate [PMID 38287013]; oxaloacetate => pyruvate + CO2 [PMID 38047707]
   cofactors: Mn2+ [PMID 38047707]
   kinetics: for oxaloacetate tautomerase activity; Km = 44 +/- 8 µM [PMID 38287013]; vmax = 402 +/- 13 µmol min-1 mg-1 [PMID 38287013]; for oxaloacetate decarboxylase activity; Km = 134 µM [PMID 38047707]; Kcat = 31 min−1 [PMID 38047707]
   localization: punctate and/or punctate/helical pattern, depends on mbl [PMID 38047707]
- yqeK (BSU_25630): degradation of Ap4A, degradation of toxic side-products of nadD activity
   product: diphosphatase, Ap4A hydrolase
   reaction: symmetric cleavage of Ap4A [PMID 32152217]
- yqgN (BSU_24890): detoxification of 5-formyl-THF
   product: 5,10-methenyltetrahydrofolate synthetase
   reaction: converts toxic 5-formyl-THF (side product of glyA) back to 5,10-methenyl-THF [PMID 21538139]
- yxeK: utilization and detoxification of S-(2-succino)cysteine
- yycR (BSU_40250): detoxification of formaldehyde
   product: formaldehyde dehydrogenase
   reaction: formaldehyde + H2O + NAD+ => formate + 2 H+ + NADH [PMID 39470218]
   cofactors: NAD+ [PMID 39470218]; Zn(2+) [PMID 39470218]
   kinetics: Km: 0.19 ± 0.05 mM [PMID 39470218]; Vmax: 2.24 ± 0.05 nmol min−1 [PMID 39470218]

Parent categories: Metabolism
